Organism: Vibrio cholerae serotype O1 (strain M66-2)

Sub-pathway: GMP from XMP (L-Gln route)
Step 1 of 1: GMP synthase [glutamine-hydrolyzing], gene guaA (VCM66_0726), UniProt C3LT21, EC 6.3.5.2
  XMP + L-glutamine + ATP + H2O = GMP + L-glutamate + AMP + diphosphate + 2 H(+) [RHEA:11680]
  Function: Catalyzes the synthesis of GMP from XMP.
  Evidence for the pathway: by sequence model

Pathway: GMP biosynthesis (purine metabolism) in Vibrio cholerae serotype O1 (strain M66-2).
